ACVR2B
Organism: Homo sapiens
Protein name: Activin receptor type-2B

Receptors in cell-cell communication lists:
- DLK1 (Protein delta homolog 1): listed by Cellinker (via LIANA)